One subsystem of OptFlux repository model AraGEM, a genome-scale metabolic model of Arabidopsis thaliana: 2 reactions and 2 genes.

1. S-Adenosyl-L-methionine:3,4-dihydroxy-trans-cinnamate 3-O-methyltransferase, EC 2.1.1.68
   S-Adenosyl-L-methionine + 5-Hydroxyferulate => S-Adenosyl-L-homocysteine + Sinapate  (cytosol)

2. 2-Aminomuconate aminohydrolase, EC 1.2.1.44
   Sinapoyl-CoA + NADPH => Sinapoyl aldehyde + CoA_c + NADP+  (cytosol)
   Genes: CCR1 [AT1G15950] or CCR2 [AT1G80820]

Subsystem: Sinapyl alcohol))